Hormonal Crosstalk and Root Suberization for Drought Stress Tolerance in Plants
Hormonal Crosstalk and Root Suberization for Drought Stress Tolerance in Plants. Gaeun Kim, et al. Biomolecules. 2022 Jun;12(6):811. PMC9220869, F1

Root-associated hormonal signaling model for drought stress tolerance. In drought, plants induce abscisic acid (ABA) biosynthesis genes to produce large amounts of ABA in plant roots [,]. ABA synthesized in large quantities is directly involved in the drought-tolerant metabolism of plants through the process of ABA signaling. ABA activates the ARF transcription factor related to auxin in response to increased drought tolerance in roots, and cytokinin antagonizes ABA []. In addition, the ABA-independent pathway activates the ethylene signal transduction transcription factor to help the root development [,].

Candidate Homo sapiens genes, from OCR of the figure and alias matching: ARF6
